cystathionine gamma-synthase
Rhea reaction RHEA:20397

Enzyme classification: EC 2.5.1.48, cystathionine gamma-synthase
Equation: O-succinyl-L-homoserine + L-cysteine = L,L-cystathionine + succinate + H(+)
Participants:
- O-succinyl-L-homoserine [O-succinyl-L-homoserinate(1−)]: CHEBI:57661; formula C8H12NO6, charge -1; SMILES [NH3+][C@@H](CCOC(=O)CCC(=O)[O-])C(=O)[O-]
- L-cysteine [L-cysteine zwitterion]: CHEBI:35235; formula C3H7NO2S, charge 0; SMILES [NH3+][C@@H](CS)C(=O)[O-]
- L,L-cystathionine [L-cystathionine dizwitterion]: CHEBI:58161; formula C7H14N2O4S, charge 0; SMILES [NH3+][C@@H](CCSC[C@H]([NH3+])C(=O)[O-])C(=O)[O-]
- succinate [succinate(2−)]: CHEBI:30031; formula C4H4O4, charge -2; SMILES O=C([O-])CCC(=O)[O-]
- H(+) [hydron]: CHEBI:15378; formula H, charge 1; SMILES [H+]
Reaction SMILES (left to right): [NH3+][C@@H](CCOC(=O)CCC(=O)[O-])C(=O)[O-].[NH3+][C@@H](CS)C(=O)[O-]>>[NH3+][C@@H](CCSC[C@H]([NH3+])C(=O)[O-])C(=O)[O-].O=C([O-])CCC(=O)[O-].[H+]
Status: approved, chemically balanced.
Gene Ontology function: GO:0003962 cystathionine gamma-synthase activity
Cross-references: EcoCyc O-SUCCHOMOSERLYASE-RXN; MetaCyc O-SUCCHOMOSERLYASE-RXN; KEGG R03260

Enzymes curated in Swiss-Prot (17 proteins, 15 organisms):
- Arabidopsis thaliana (Mouse-ear cress): CGS1, Cystathionine gamma-synthase 1, chloroplastic (P55217; experimental; PMID:9531508); CGS2, Probable cystathionine gamma-synthase 2 (Q9C876; by similarity)
- Escherichia coli (strain K12): metB, Cystathionine gamma-synthase (P00935; experimental; PMID:2405903)
- Haemophilus influenzae (strain ATCC 51907 / DSM 11121 / KW20 / Rd): metB, Cystathionine gamma-synthase (P44502)
- Helicobacter pylori (Campylobacter pylori): metB, Cystathionine gamma-synthase (Q1M0P5)
- Helicobacter pylori (strain ATCC 700392 / 26695) (Campylobacter pylori): metB, Cystathionine gamma-synthase (P56069)
- Helicobacter pylori (strain J99 / ATCC 700824) (Campylobacter pylori J99): metB, Cystathionine gamma-synthase (Q9ZMW7)
- Herpetosiphon aurantiacus (Herpetosiphon giganteus): metB, Probable cystathionine gamma-synthase (P24601)
- Mycobacterium bovis (strain ATCC BAA-935 / AF2122/97): metB, Cystathionine gamma-synthase (P66876)
- Mycobacterium leprae (strain TN): metB, Cystathionine gamma-synthase (P46807)
- Mycobacterium tuberculosis (strain ATCC 25618 / H37Rv): metB, Cystathionine gamma-synthase (P9WGB7)
- Mycobacterium tuberculosis (strain CDC 1551 / Oshkosh): metB, Cystathionine gamma-synthase (P9WGB6)
- Neurospora crassa (strain ATCC 24698 / 74-OR23-1A / CBS 708.71 / DSM 1257 / FGSC 987): met-7, Cystathionine gamma-synthase (P38675)
- Nicotiana tabacum (Common tobacco): CGS1, Cystathionine gamma-synthase 1, chloroplastic (Q9ZPL5; curator inference; PMID:10595588)
- Saccharomyces cerevisiae (strain ATCC 204508 / S288c) (Baker's yeast): STR2, Cystathionine gamma-synthase (P47164; curator inference; PMID:10821189); YML082W, Putative cystathionine gamma-synthase YML082W (Q04533)
- Schizosaccharomyces pombe (strain 972 / ATCC 24843) (Fission yeast): SPBC15D4.09c, Probable cystathionine gamma-synthase (O74314)

Literature: PMID:2405903, PMID:9531508
